Schematic diagram of the known signaling pathways for control of locomotion in Escherichia coli
Ligand sensing enhances bacterial flagellar motor output via stator recruitment. Farha Naaz, et al. eLife. 2021;10:e62848. PMC8062133, F1

The chemotaxis pathway controls the direction of motor rotation via CheY protein which, on phosphorylation, binds to the FliM protein of motor-switch complex (FliG, FliM, and FliN) and causes clockwise (CW) rotation of one or more flagella. The concentration of phosphorylated CheY (CheY-P) is dictated by the binding of ligands to their specific transmembrane receptors. Attractants such as glucose/2Dg bind to the periplasmic glucose-binding protein (BP) and are sensed by the Trg chemoreceptor protein. The binding results in a decrease in the autophosphorylation activity of CheA, which is part of CheA-CheW-receptor complex, leading to a lower concentration of CheY-P. The CheY-P binds to the FliM protein causing the motor to rotate in the CW direction. The proteins CheR and CheB control the degree of methylation of the receptors and allow the cell to adapt to the present concentration of attractant and sense subsequent changes. Additionally, glucose is a metabolizable ligand and is also sensed by an alternate pathway, namely, the phosphotransferase system (PTS), whose signals integrate into the chemotaxis pathway. The PTS generates a constant flow of phosphate groups via the PTS transporters (EI, HPr, and EII) from phosphoenolpyruvate (PEP) and activates the sensory complexes CheA-CheW thereby communicating with the motor via reduced levels of CheY-P. The CheZ protein accelerates the dephosphorylation of CheY-P. The motor rotation is generated via ion flow through the membrane-bound stator units comprising of proteins, MotA and MotB, while the speed is controlled via the intracellular concentration of the second messenger molecule, cyclic diguanosine monophosphate (c-di-GMP). The latter is produced by diguanylate cyclase (DGC) enzymes from GTP and degraded by specific phosphodiesterases. Nutrient depletion conditions trigger production of c-di-GMP, which forms complex with YcgR protein and hinders the motor rotation. The present study suggests a signaling pathway that links the chemotaxis receptor to the motor speed via stator unit recruitment.
